Respiratory Distress Syndrome, Newborn
Organism: Homo sapiens
Source: DisGeNet, disease

Members (5):
1. ABCA3, MEGF10, SFTPB, SFTPC, TNNT2